Pathway figure: The Future of Metabolic Engineering and Synthetic Biology: Towards a Systematic Practice
Paper: The Future of Metabolic Engineering and Synthetic Biology: Towards a Systematic Practice. Vikramaditya G. Yadav, et al. Metab Eng. ;14(3):233-241. PMC3615475, F2

Caption: Terpenoids are naturally synthesized via one of two possible routes – the mevalonate (MVA) pathway or the non-mevalonate or 2-methyl-(D)-erythritol-4-phosphate (MEP) pathway. The MVA pathway commences with the co-condensation of acetyl-CoA to form acetoacetyl-CoA. The MEP pathway, on the other hand, commences with the condensation of glyceraldehyde-3-phosphate with pyruvate to yield 2-methyl-(D)-erythritol-4-phosphate. Both pathways culminate in the production of isopentenyl pyrophosphate (IPP) and dimethylallyl pyrophosphate (DMAPP) – the universal, 5-carbon terpenoid precursors. IPP then successively condenses with DMAPP and the products of its condensation reactions therewith to yield a homologous series of allylic pyrophosphates that, in turn, serve as precursors to specialized terpenoid producing pathways. The cyclized and branched derivatives of the de-phosphorylated allylic pyrophosphates then undergo a variety of substitution reactions such as hydroxylations and esterifications to yield individual terpenoid molecules.
